Siderophore (cpd28178) in ModelSEED biochemistry

formula R, charge 0; SMILES *

Synonyms: a siderophore

MetaCyc Siderophore

Formed in:
- Fe2-siderophores <=> Fe+2 + Siderophore (rxn46075)
Consumed in:
- NADP + H+ + 2 Fe+2 + 2 Siderophore <=> NADPH + 2 Fe-siderophores (rxn26432, EC 1.16.1.9)
- NADP + H+ + 2 Fe+2 + 2 Siderophore <=> NADPH + 2 Cytochromes-CL-Red (rxn41231, EC 1.16.1.9)
- H+ + 2 Fe+2 + NAD-P-OR-NOP + 2 Siderophore <=> 2 Cytochromes-CL-Red + NADH-P-OR-NOP (rxn58407)
- NAD + H+ + 2 Fe+2 + 2 Siderophore <=> NADH + 2 Cytochromes-CL-Red (rxn58745)